Reaction: Lactitol + 3'-Sialyllactose <-> Lactose + Sialyllactitol (SABIO-RK)
MetaNetX Reaction: MNXR131694

Trypanosoma cruzi: exo-alpha-sialidase (EC 3.2.1.18), Q26966. Source: Lactose derivatives are inhibitors of Trypanosoma cruzi trans-sialidase activity toward conventional substrates in vitro and in vivo (PMID 15070857).
  3'-Sialyllactose + Lactitol => Sialyllactitol + Lactose; tissue trypomastigote; rate law Michaelis-Menten; recombinant; pH 7, 25 °C; concentration(3'-Sialyllactose) 0.001 M, concentration(unknown compound) 0.002 mg/ml, concentration(Lactitol) 0 to 0.00125 M, Km(Lactitol) 0.00026 M